Relations of Homo sapiens CATSPER4 in HumanCyc, through Pathway Commons
These relations were computed from reaction records, so a cited paper may support only one of the underlying steps.

CATSPER4 controls transport of the chemical Cys-Gln-Asn; ammonium; cadmium(2+); calcium(2+) [PMID 1309948, 2457808, 2844759, 5961668, 6218823, 8107964 and 49 more]; chromium(3+); cobalt(2+); copper(2+); hydron; iron(2+); iron(3+); lithium(1+); magnesium(2+); manganese(2+); mercury(2+); nickel(2+); potassium(1+); silver(0); sodium(1+); trimethylsulfonium; zinc(2+).